Regulon: HrcA regulon
Organism: Clostridium bartlettii DSM 16795
Source: RegPrecise 3
Regulator type: Transcription factor
Regulation mode: repressor
Size: 7 genes in 3 operons
Method: comparative genomics reconstruction; positions are relative to the first gene's start codon
Biological process: Heat shock response
Effector: Heat shock
Regulator family: HrcA
Regulator locus tag: CLOBAR_02734
Regulog: HrcA - Clostridia-2

Regulated operons:
- COG0071-COG0071. Sites: TTAGCACTCTCCTATTGACAGTGCTAA at -233 (score 6.8); TTAGCACTCGATAACTTAGAGTGCTAA at -52 (score 7.4). Genes: COG0071 (CLOBAR_00615): Molecular chaperone (small heat shock protein); COG0071 (CLOBAR_00614): Molecular chaperone (small heat shock protein).
- hrcA-grpE-dnaK. Site: TTAGCACTCGAAAATAGTGAGTGCTAA at -20 (score 7.3). Genes: hrcA (CLOBAR_02734): Heat-inducible transcription repressor HrcA; grpE (CLOBAR_02733): Heat shock protein GrpE; dnaK (CLOBAR_02732): Chaperone protein DnaK.
- groES-groEL. Site: TTAGCACTCTTACTTAAAGAGTGATAA at -93 (score 7.4). Genes: groES (CLOBAR_00663): Heat shock protein 60 family co-chaperone GroES; groEL (CLOBAR_00662): Heat shock protein 60 family chaperone GroEL.
